# RGPD3
Organism: Homo sapiens
Identifier: A6NKT7
Protein name: RanBP2-like and GRIP domain-containing protein 3

Regulation collected from pathway and interaction resources:
Signalling regulators without a cited paper, each acts on RGPD3: CDK1 [PhosphoSite, iPTMnet]
AR (Androgen receptor) regulates transcription of RGPD3 [HTRIdb; PMID 20610535]
FOXP3 (Forkhead box protein P3) regulates transcription of RGPD3 [HTRIdb; PMID 20554955]
Phosphorylation at Ser1276 by CDK1 [PhosphoSite]

Intercellular roles and location: intracellular